microRNA: hsa-miR-2116-5p
Species: Homo sapiens
Database: DIANA-TarBase

Experimentally supported targets (10):
- CD300A (CD300a molecule)
- CEP78 (centrosomal protein 78)
- CRK (CRK proto-oncogene, adaptor protein)
- DDHD1 (DDHD domain containing 1)
- EDF1 (endothelial differentiation related factor 1)
- G2E3 (G2/M-phase specific E3 ubiquitin protein ligase)
- MRFAP1 (Morf4 family associated protein 1)
- PRR14 (proline rich 14)
- TET2 (tet methylcytosine dioxygenase 2)
- TNIK (TRAF2 and NCK interacting kinase)
